EC 2.3.2.6: lysine/arginine leucyltransferase

Reaction catalysed:
- N-terminal L-lysyl-[protein] + L-leucyl-tRNA(Leu) = N-terminal L-leucyl-L-lysyl-[protein] + tRNA(Leu) + H(+)
- N-terminal L-arginyl-[protein] + L-leucyl-tRNA(Leu) = N-terminal L-leucyl-L-arginyl-[protein] + tRNA(Leu) + H(+)
Other names: L/F transferase; leucyl/phenylalanyl-tRNA--protein transferase; leucyltransferase; leucyl-tRNA--protein transferase
Comments:
- Participates in the N-end rule protein degradation pathway in certain bacteria, by attaching the primary destabilizing residue L-leucine to the N-termini of proteins that have an N-terminal L-arginine or L-lysine residue.
- Once modified, the proteins are recognized by EC 3.4.21.92.
- The enzyme also transfers L-phenylalanine in vitro, but this has not been observed in vivo. cf. EC 2.3.2.8 and EC 2.3.2.29.
Class: Transferases (EC 2.-.-.-) > Acyltransferases (EC 2.3.-.-) > Aminoacyltransferases (EC 2.3.2.-)
Rhea reactions: N-terminal L-lysyl-[protein] + L-leucyl-tRNA(Leu) = N-terminal L-leucyl-L-lysyl-[protein] + tRNA(Leu) + H(+) (RHEA:12340); L-phenylalanyl-tRNA(Phe) + an N-terminal L-alpha-aminoacyl-[protein] = an N-terminal L-phenylalanyl-L-alpha-aminoacyl-[protein] + tRNA(Phe) (RHEA:43632); N-terminal L-arginyl-[protein] + L-leucyl-tRNA(Leu) = N-terminal L-leucyl-L-arginyl-[protein] + tRNA(Leu) + H(+) (RHEA:50416)

Swiss-Prot proteins (305 in 305 organisms):
- Acetivibrio thermocellus (strain ATCC 27405 / DSM 1237 / JCM 9322 / NBRC 103400 / NCIMB 10682 / NRRL B-4536 / VPI 7372) (Clostridium thermocellum): aat (A3DES1)
- Acinetobacter baylyi (strain ATCC 33305 / BD413 / ADP1): aat (Q6FDS1)
- Aeromonas hydrophila subsp. hydrophila (strain ATCC 7966 / DSM 30187 / BCRC 13018 / CCUG 14551 / JCM 1027 / KCTC 2358 / NCIMB 9240 / NCTC 8049): aat (A0KJE0)
- Afipia carboxidovorans (strain ATCC 49405 / DSM 1227 / KCTC 32145 / OM5) (Oligotropha carboxidovorans): aat (B6JH85)
- Agrobacterium fabrum (strain C58 / ATCC 33970) (Agrobacterium tumefaciens (strain C58)): aat (Q8UFR8)
- Akkermansia muciniphila (strain ATCC BAA-835 / DSM 22959 / JCM 33894 / BCRC 81048 / CCUG 64013 / CIP 107961 / Muc): aat (B2UNS0)
- Albidiferax ferrireducens (strain ATCC BAA-621 / DSM 15236 / T118) (Rhodoferax ferrireducens): aat (Q21VY7)
- Alcanivorax borkumensis (strain ATCC 700651 / DSM 11573 / NCIMB 13689 / SK2): aat (Q0VQ12)
- Aliivibrio fischeri (strain ATCC 700601 / ES114) (Vibrio fischeri): aat (Q5E3Y9)
- Aliivibrio fischeri (strain MJ11) (Vibrio fischeri): aat (B5FG61)
- Aliivibrio salmonicida (strain LFI1238) (Vibrio salmonicida (strain LFI1238)): aat (B6EIX7)
- Alkalilimnicola ehrlichii (strain ATCC BAA-1101 / DSM 17681 / MLHE-1): aat (Q0A7X8)
- Anaeromyxobacter dehalogenans (strain 2CP-C): aat (Q2IP38)
- Anaeromyxobacter dehalogenans (strain ATCC BAA-258 / DSM 21875 / 2CP-1): aat (B8JDV1)
- Anaeromyxobacter sp. (strain Fw109-5): aat (A7H8K2)
- Anaeromyxobacter sp. (strain K): aat (B4UEC9)
- Aromatoleum aromaticum (strain DSM 19018 / LMG 30748 / EbN1) (Azoarcus sp. (strain EbN1)): aat (Q5P1A7)
- Azoarcus olearius: aat (A1K7M0)
- Azotobacter vinelandii (strain DJ / ATCC BAA-1303): aat (C1DKZ4)
- Bordetella avium (strain 197N): aat (Q2KW47)
- Bordetella bronchiseptica (strain ATCC BAA-588 / NCTC 13252 / RB50) (Alcaligenes bronchisepticus): aat (Q7WGE6)
- Bordetella parapertussis (strain 12822 / ATCC BAA-587 / NCTC 13253): aat (Q7W4W8)
- Bordetella petrii (strain ATCC BAA-461 / DSM 12804 / CCUG 43448 / CIP 107267 / Se-1111R): aat (A9I8M6)
- Bradyrhizobium diazoefficiens (strain JCM 10833 / BCRC 13528 / IAM 13628 / NBRC 14792 / USDA 110): aat (Q89MA7)
- Bradyrhizobium sp. (strain BTAi1 / ATCC BAA-1182): aat (A5EJD2)
- Bradyrhizobium sp. (strain ORS 278): aat (A4YTQ2)
- Brucella abortus (strain 2308): aat (Q2YNP4)
- Brucella abortus (strain S19): aat (B2S5D7)
- Brucella abortus biovar 1 (strain 9-941): aat (Q57DK4)
- Brucella anthropi (strain ATCC 49188 / DSM 6882 / CCUG 24695 / JCM 21032 / LMG 3331 / NBRC 15819 / NCTC 12168 / Alc 37) (Ochrobactrum anthropi): aat (A6X187)
- Brucella melitensis biotype 1 (strain ATCC 23456 / CCUG 17765 / NCTC 10094 / 16M): aat (P0A4S7)
- Brucella melitensis biotype 2 (strain ATCC 23457): aat (C0RIN8)
- Brucella suis biovar 1 (strain 1330): aat (P0A4S8)
- Burkholderia ambifaria (strain ATCC BAA-244 / DSM 16087 / CCUG 44356 / LMG 19182 / AMMD) (Burkholderia cepacia (strain AMMD)): aat (Q0BFQ8)
- Burkholderia ambifaria (strain MC40-6): aat (B1YPI8)
- Burkholderia cenocepacia (strain ATCC BAA-245 / DSM 16553 / LMG 16656 / NCTC 13227 / J2315 / CF5610) (Burkholderia cepacia (strain J2315)): aat (B4E8N6)
- Burkholderia cenocepacia (strain HI2424): aat (A0K731)
- Burkholderia lata (strain ATCC 17760 / DSM 23089 / LMG 22485 / NCIMB 9086 / R18194 / 383): aat (Q39GX3)
- Burkholderia multivorans (strain ATCC 17616 / 249): aat (A9AJ16)
- Burkholderia orbicola (strain AU 1054): aat (Q1BWM2)
- Burkholderia orbicola (strain MC0-3): aat (B1K0S6)
- Burkholderia pseudomallei (strain 1106a): aat (A3NUS3)
- Burkholderia pseudomallei (strain 668): aat (A3N927)
- Burkholderia pseudomallei (strain K96243): aat (Q63TV3)
- Burkholderia thailandensis (strain ATCC 700388 / DSM 13276 / CCUG 48851 / CIP 106301 / E264): aat (Q2SVM1)
- Burkholderia vietnamiensis (strain G4 / LMG 22486) (Burkholderia cepacia (strain R1808)): aat (A4JE24)
- Campylobacter jejuni (strain RM1221): aat (Q5HTZ5)
- Campylobacter jejuni subsp. doylei (strain ATCC BAA-1458 / RM4099 / 269.97): aat (A7H2P8)
- Campylobacter jejuni subsp. jejuni serotype O:2 (strain ATCC 700819 / NCTC 11168): aat (Q9PNI5)
- Campylobacter jejuni subsp. jejuni serotype O:23/36 (strain 81-176): aat (A1W096)
- Campylobacter jejuni subsp. jejuni serotype O:6 (strain 81116 / NCTC 11828): aat (A8FMG2)
- Campylobacter lari (strain RM2100 / D67 / ATCC BAA-1060): aat (B9KCU7)
- Caulobacter sp. (strain K31): aat (B0SXA5)
- Caulobacter vibrioides (strain ATCC 19089 / CIP 103742 / CB 15) (Caulobacter crescentus): aat (Q9A741)
- Caulobacter vibrioides (strain NA1000 / CB15N) (Caulobacter crescentus): aat (B8GWN5)
- Cellvibrio japonicus (strain Ueda107) (Pseudomonas fluorescens subsp. cellulosa): aat (B3PL51)
- Cereibacter sphaeroides (strain ATCC 17023 / DSM 158 / JCM 6121 / CCUG 31486 / LMG 2827 / NBRC 12203 / NCIMB 8253 / ATH 2.4.1.) (Rhodobacter sphaeroides): aat (Q3J1H1)
- Cereibacter sphaeroides (strain ATCC 17025 / ATH 2.4.3) (Rhodobacter sphaeroides): aat (A4WSI3)
- Cereibacter sphaeroides (strain ATCC 17029 / ATH 2.4.9) (Rhodobacter sphaeroides): aat (A3PKR6)
- Cereibacter sphaeroides (strain KD131 / KCTC 12085) (Rhodobacter sphaeroides): aat (B9KJU5)
- Chelativorans sp. (strain BNC1): aat (Q11HL3)
- Chlorobaculum parvum (strain DSM 263 / NCIMB 8327) (Chlorobium vibrioforme subsp. thiosulfatophilum): aat (B3QQ80)
- Chlorobaculum tepidum (strain ATCC 49652 / DSM 12025 / NBRC 103806 / TLS) (Chlorobium tepidum): aat (Q8KFI0)
- Chlorobium limicola (strain DSM 245 / NBRC 103803 / 6330): aat (B3EGK5)
- Chlorobium luteolum (strain DSM 273 / BCRC 81028 / 2530) (Pelodictyon luteolum): aat (Q3B5N7)
- Chlorobium phaeobacteroides (strain DSM 266 / SMG 266 / 2430): aat (A1BEA5)
- Christiangramia forsetii (strain DSM 17595 / CGMCC 1.15422 / KT0803) (Gramella forsetii): aat (A0M5U1)
- Chromobacterium violaceum (strain ATCC 12472 / DSM 30191 / JCM 1249 / CCUG 213 / NBRC 12614 / NCIMB 9131 / NCTC 9757 / MK): aat (Q7NX31)
- Chromohalobacter israelensis (strain ATCC BAA-138 / DSM 3043 / CIP 106854 / NCIMB 13768 / 1H11) (Chromohalobacter salexigens): aat (Q1QUS4)
- Citrobacter koseri (strain ATCC BAA-895 / CDC 4225-83 / SGSC4696): aat (A8AIJ8)
- Colwellia psychrerythraea (strain 34H / ATCC BAA-681) (Vibrio psychroerythus): aat (Q480P4)
- Cupriavidus metallidurans (strain ATCC 43123 / DSM 2839 / NBRC 102507 / CH34) (Ralstonia metallidurans): aat (Q1LP24)
- Cupriavidus necator (strain ATCC 17699 / DSM 428 / KCTC 22496 / NCIMB 10442 / H16 / Stanier 337) (Ralstonia eutropha): aat (Q0KBT2)
- Cupriavidus pinatubonensis (strain JMP 134 / LMG 1197) (Cupriavidus necator (strain JMP 134)): aat (Q472J4)
- Cupriavidus taiwanensis (strain DSM 17343 / BCRC 17206 / CCUG 44338 / CIP 107171 / LMG 19424 / R1) (Ralstonia taiwanensis (strain LMG 19424)): aat (B3R4T2)
- Dechloromonas aromatica (strain RCB): aat (Q47GS9)
- Deinococcus radiodurans (strain ATCC 13939 / DSM 20539 / JCM 16871 / CCUG 27074 / LMG 4051 / NBRC 15346 / NCIMB 9279 / VKM B-1422 / R1): aat (Q9RTP4)
- Desulfatibacillum aliphaticivorans: aat (B8FGA1)
- Desulforapulum autotrophicum (strain ATCC 43914 / DSM 3382 / VKM B-1955 / HRM2) (Desulfobacterium autotrophicum): aat (C0QI26)
- Desulfotalea psychrophila (strain LSv54 / DSM 12343): aat (Q6ALZ3)
- Dinoroseobacter shibae (strain DSM 16493 / NCIMB 14021 / DFL 12): aat (A8LJB4)
- Ectopseudomonas mendocina (strain ymp) (Pseudomonas mendocina): aat (A4XUY0)
- Edwardsiella ictaluri (strain 93-146): aat (C5BE98)
- Enterobacter sp. (strain 638): aat (A4W8Q9)
- Erwinia tasmaniensis (strain DSM 17950 / CFBP 7177 / CIP 109463 / NCPPB 4357 / Et1/99): aat (B2VC63)
- Escherichia coli (strain 55989 / EAEC): aat (B7LD77)
- Escherichia coli (strain ATCC 8739 / DSM 1576 / NBRC 3972 / NCIMB 8545 / WDCM 00012 / Crooks): aat (B1IWN8)
- Escherichia coli (strain K12 / DH10B): aat (B1X825)
- Escherichia coli (strain K12 / MC4100 / BW2952): aat (C4ZQ11)
- Escherichia coli (strain K12): aat (P0A8P1)
- Escherichia coli (strain SE11): aat (B6I8V6)
- Escherichia coli (strain SMS-3-5 / SECEC): aat (B1LJX9)
- Escherichia coli (strain UTI89 / UPEC): aat (Q1RE29)
- Escherichia coli O127:H6 (strain E2348/69 / EPEC): aat (B7UMX6)
- Escherichia coli O139:H28 (strain E24377A / ETEC): aat (A7ZJV2)
- Escherichia coli O157:H7: aat (Q8X5I5)
- Escherichia coli O157:H7 (strain EC4115 / EHEC): aat (B5YT20)
- Escherichia coli O17:K52:H18 (strain UMN026 / ExPEC): aat (B7NAN6)
- Escherichia coli O1:K1 / APEC: aat (A1A9C8)
- Escherichia coli O45:K1 (strain S88 / ExPEC): aat (B7MHJ7)
- Escherichia coli O6:H1 (strain CFT073 / ATCC 700928 / UPEC): aat (Q8FJD1)
- Escherichia coli O6:K15:H31 (strain 536 / UPEC): aat (Q0TJG5)
- Escherichia coli O7:K1 (strain IAI39 / ExPEC): aat (B7NM92)
- Escherichia coli O8 (strain IAI1): aat (B7M813)
- Escherichia coli O81 (strain ED1a): aat (B7MRU8)
- Escherichia coli O9:H4 (strain HS): aat (A7ZYI8)
- Escherichia fergusonii (strain ATCC 35469 / DSM 13698 / CCUG 18766 / IAM 14443 / JCM 21226 / LMG 7866 / NBRC 102419 / NCTC 12128 / CDC 0568-73): aat (B7LN53)
- Flavobacterium johnsoniae (strain ATCC 17061 / DSM 2064 / JCM 8514 / BCRC 14874 / CCUG 350202 / NBRC 14942 / NCIMB 11054 / UW101) (Cytophaga johnsonae): aat (A5FJI6)
- Flavobacterium psychrophilum (strain ATCC 49511 / DSM 21280 / CIP 103535 / JIP02/86): aat (A6H233)
- Gillisella ampelina (strain ATCC BAA-846 / DSM 112012 / S4) (Agrobacterium vitis): aat (B9JVK2)
- Gloeobacter violaceus (strain ATCC 29082 / PCC 7421): aat (Q7NLT7)
- Gloeothece citriformis (strain PCC 7424) (Cyanothece sp. (strain PCC 7424)): aat (B7K8N3)
- Gluconobacter oxydans (strain 621H) (Gluconobacter suboxydans): aat (Q5FQE8)
- Hahella chejuensis (strain KCTC 2396): aat (Q2SJK8)
- Halorhodospira halophila (strain DSM 244 / SL1) (Ectothiorhodospira halophila (strain DSM 244 / SL1)): aat (A1WWV2)
- Hamiltonella defensa subsp. Acyrthosiphon pisum (strain 5AT): aat (C4K842)
- Herminiimonas arsenicoxydans: aat (A4G7T5)
- Herpetosiphon aurantiacus (strain ATCC 23779 / DSM 785 / 114-95): aat (A9B6X1)
- Hydrogenovibrio crunogenus (strain DSM 25203 / XCL-2) (Thiomicrospira crunogena): aat (Q31GL4)
- Hyphomonas neptunium (strain ATCC 15444): aat (Q0BZZ7)
- Idiomarina loihiensis (strain ATCC BAA-735 / DSM 15497 / L2-TR): aat (Q5R0B5)
- Jannaschia sp. (strain CCS1): aat (Q28NS8)
- Janthinobacterium sp. (strain Marseille) (Minibacterium massiliensis): aat (A6T104)
- Klebsiella pneumoniae subsp. pneumoniae (strain ATCC 700721 / MGH 78578): aat (A6T6Y2)
- Klebsiella variicola (strain 342) (Klebsiella pneumoniae): aat (B5XYA8)
- Laribacter hongkongensis (strain HLHK9): aat (C1D7I2)
- Lawsonia intracellularis (strain PHE/MN1-00): aat (Q1MQQ4)
- Legionella pneumophila (strain Corby): aat (A5ICS3)
- Legionella pneumophila (strain Lens): aat (Q5WVS9)
- Legionella pneumophila (strain Paris): aat (Q5X4E4)
- Legionella pneumophila subsp. pneumophila (strain Philadelphia 1 / ATCC 33152 / DSM 7513): aat (Q5ZUM5)
- Leptospira borgpetersenii serovar Hardjo-bovis (strain JB197): aat (Q04W85)
- Leptospira borgpetersenii serovar Hardjo-bovis (strain L550): aat (Q056R5)
- Leptospira interrogans serogroup Icterohaemorrhagiae serovar Lai (strain 56601): aat (Q8F9T2)
- Leptospira interrogans serogroup Icterohaemorrhagiae serovar copenhageni (strain Fiocruz L1-130): aat (Q72W44)
- Leptothrix cholodnii (strain ATCC 51168 / LMG 8142 / SP-6) (Leptothrix discophora (strain SP-6)): aat (B1Y1E6)
- Magnetococcus marinus (strain ATCC BAA-1437 / JCM 17883 / MC-1): aat (A0LCQ7)
- Maricaulis maris (strain MCS10) (Caulobacter maris): aat (Q0AQ81)
- Maridesulfovibrio salexigens (strain ATCC 14822 / DSM 2638 / NCIMB 8403 / VKM B-1763) (Desulfovibrio salexigens): aat (C6BTW3)
- Mesorhizobium japonicum (strain LMG 29417 / CECT 9101 / MAFF 303099) (Mesorhizobium loti (strain MAFF 303099)): aat (Q98NC4)
- Methylibium petroleiphilum (strain ATCC BAA-1232 / LMG 22953 / PM1): aat (A2SFU2)
- Methylococcus capsulatus (strain ATCC 33009 / NCIMB 11132 / Bath): aat (Q607G8)
- Myxococcus xanthus (strain DK1622): aat (Q1DCQ5)
- Neisseria gonorrhoeae (strain ATCC 700825 / FA 1090): aat (Q5F5Z0)
- Neisseria gonorrhoeae (strain NCCP11945): aat (B4RR38)
- Neisseria meningitidis serogroup A / serotype 4A (strain DSM 15465 / Z2491): aat (Q9JX50)
- Neisseria meningitidis serogroup B (strain ATCC BAA-335 / MC58): aat (Q9K1E9)
- Neisseria meningitidis serogroup C (strain 053442): aat (A9M3H4)
- Neisseria meningitidis serogroup C / serotype 2a (strain ATCC 700532 / DSM 15464 / FAM18): aat (A1KRN6)
- Nitratidesulfovibrio vulgaris (strain ATCC 29579 / DSM 644 / CCUG 34227 / NCIMB 8303 / VKM B-1760 / Hildenborough) (Desulfovibrio vulgaris): aat (Q72BN2)
- Nitratidesulfovibrio vulgaris (strain DP4) (Desulfovibrio vulgaris): aat (A1VDN2)
- Nitrobacter hamburgensis (strain DSM 10229 / NCIMB 13809 / X14): aat (Q1QLB2)
- Nitrobacter winogradskyi (strain ATCC 25391 / DSM 10237 / CIP 104748 / NCIMB 11846 / Nb-255): aat (Q3SRS3)
- Nitrosococcus oceani (strain ATCC 19707 / BCRC 17464 / JCM 30415 / NCIMB 11848 / C-107): aat (Q3J7Z7)
- Nitrosomonas europaea (strain ATCC 19718 / CIP 103999 / KCTC 2705 / NBRC 14298): aat (Q82ST5)
- Nitrosomonas eutropha (strain DSM 101675 / C91 / Nm57): aat (Q0AIB2)
- Nitrosospira multiformis (strain ATCC 25196 / NCIMB 11849 / C 71): aat (Q2Y5H5)
- Nostoc punctiforme (strain ATCC 29133 / PCC 73102): aat (B2J6L3)
- Nostoc sp. (strain PCC 7120 / SAG 25.82 / UTEX 2576): aat (Q8YQ68)
- Novosphingobium aromaticivorans (strain ATCC 700278 / DSM 12444 / CCUG 56034 / CIP 105152 / NBRC 16084 / F199): aat (Q2GA52)
- Oleidesulfovibrio alaskensis (strain ATCC BAA-1058 / DSM 17464 / G20) (Desulfovibrio alaskensis): aat (Q30ZK1)
- Paraburkholderia phymatum (strain DSM 17167 / CIP 108236 / LMG 21445 / STM815) (Burkholderia phymatum): aat (B2JKL7)
- Paraburkholderia phytofirmans (strain DSM 17436 / LMG 22146 / PsJN) (Burkholderia phytofirmans): aat (B2T3H9)
- Paraburkholderia xenovorans (strain LB400): aat (Q13ZM1)
- Paracoccus denitrificans (strain Pd 1222): aat (A1B1I1)
- Paramagnetospirillum magneticum (strain ATCC 700264 / AMB-1) (Magnetospirillum magneticum): aat (Q2W3N1)
- Pectobacterium atrosepticum (strain SCRI 1043 / ATCC BAA-672) (Erwinia carotovora subsp. atroseptica): aat (Q6D3U2)
- Pectobacterium carotovorum subsp. carotovorum (strain PC1): aat (C6DF46)
- Pelodictyon phaeoclathratiforme (strain DSM 5477 / BU-1): aat (B4SDP5)
- Phenylobacterium zucineum (strain HLK1): aat (B4RCS6)
- Photobacterium profundum (strain SS9): aat (Q6LT10)
- Photorhabdus laumondii subsp. laumondii (strain DSM 15139 / CIP 105565 / TT01) (Photorhabdus luminescens subsp. laumondii): aat (Q7N6F5)
- Polaromonas sp. (strain JS666 / ATCC BAA-500): aat (Q12B43)
- Prosthecochloris aestuarii (strain DSM 271 / SK 413): aat (B4S3F9)
- Proteus mirabilis (strain HI4320): aat (B4EV85)
- Pseudoalteromonas atlantica (strain T6c / ATCC BAA-1087): aat (Q15TA1)
- Pseudoalteromonas translucida (strain TAC 125): aat (Q3IH36)
- Pseudomonas aeruginosa (strain ATCC 15692 / DSM 22644 / CIP 104116 / JCM 14847 / LMG 12228 / 1C / PRS 101 / PAO1): aat (Q9I0M1)
- Pseudomonas aeruginosa (strain LESB58): aat (B7UV24)
- Pseudomonas aeruginosa (strain UCBPP-PA14): aat (Q02NA9)
- Pseudomonas entomophila (strain DSM 28517 / CCUG 61470 / CECT 7985 / L48): aat (Q1IBD5)
- Pseudomonas fluorescens (strain ATCC BAA-477 / NRRL B-23932 / Pf-5): aat (Q4K9V1)
- Pseudomonas fluorescens (strain Pf0-1): aat (Q3KA79)
- Pseudomonas fluorescens (strain SBW25): aat (C3JY59)
- Pseudomonas paraeruginosa (strain DSM 24068 / PA7) (Pseudomonas aeruginosa (strain PA7)): aat (A6V4G9)
- Pseudomonas putida (strain ATCC 47054 / DSM 6125 / CFBP 8728 / NCIMB 11950 / KT2440): aat (Q88FS7)
- Pseudomonas putida (strain ATCC 700007 / DSM 6899 / JCM 31910 / BCRC 17059 / LMG 24140 / F1): aat (A5W1H1)
- Pseudomonas putida (strain GB-1): aat (B0KLX3)
- Pseudomonas putida (strain W619): aat (B1JBE5)
- Pseudomonas savastanoi pv. phaseolicola (strain 1448A / Race 6) (Pseudomonas syringae pv. phaseolicola (strain 1448A / Race 6)): aat (Q48H69)
- Pseudomonas syringae pv. syringae (strain B728a): aat (Q4ZRL0)
- Pseudomonas syringae pv. tomato (strain ATCC BAA-871 / DC3000): aat (Q87ZS4)
- Psychrobacter arcticus (strain DSM 17307 / VKM B-2377 / 273-4): aat (Q4FUQ3)
- Psychrobacter cryohalolentis (strain ATCC BAA-1226 / DSM 17306 / VKM B-2378 / K5): aat (Q1QDP2)
- Psychromonas ingrahamii (strain DSM 17664 / CCUG 51855 / 37): aat (A1SWY4)
- Ralstonia nicotianae (strain ATCC BAA-1114 / GMI1000) (Ralstonia solanacearum): aat (Q8XYY9)
- Ralstonia pickettii (strain 12J): aat (B2UFW4)
- Rhizobium etli (strain ATCC 51251 / DSM 11541 / JCM 21823 / NBRC 15573 / CFN 42): aat (Q2K927)
- Rhizobium etli (strain CIAT 652): aat (B3PXY4)
- Rhizobium johnstonii (strain DSM 114642 / LMG 32736 / 3841) (Rhizobium leguminosarum bv. viciae): aat (Q1MHI4)
- Rhizobium leguminosarum bv. trifolii (strain WSM2304): aat (B5ZMK3)
- Rhizobium meliloti (strain 1021) (Ensifer meliloti) (Sinorhizobium meliloti): aat (Q92QK2)
- Rhizobium rhizogenes (strain K84 / ATCC BAA-868) (Agrobacterium radiobacter): aat (B9JDP1)
- Rhizorhabdus wittichii (strain DSM 6014 / CCUG 31198 / JCM 15750 / NBRC 105917 / EY 4224 / RW1) (Sphingomonas wittichii): aat (A5V9E5)
- Rhodopseudomonas palustris (strain ATCC BAA-98 / CGA009): aat (Q6N734)
- Rhodopseudomonas palustris (strain BisA53): aat (Q07MA3)
- Rhodopseudomonas palustris (strain BisB18): aat1 (Q213K6)
- Rhodopseudomonas palustris (strain BisB5): aat (Q137T4)
- Rhodopseudomonas palustris (strain HaA2): aat (Q2IVN3)
- Rhodopseudomonas palustris (strain TIE-1): aat (B3QH27)
- Rhodospirillum rubrum (strain ATCC 11170 / ATH 1.1.1 / DSM 467 / LMG 4362 / NCIMB 8255 / S1): aat (Q2RRK9)
- Roseobacter denitrificans (strain ATCC 33942 / OCh 114) (Erythrobacter sp. (strain OCh 114)) (Roseobacter denitrificans): aat (Q165G5)
- Rubrobacter xylanophilus (strain DSM 9941 / JCM 11954 / NBRC 16129 / PRD-1): aat (Q1AX36)
- Ruegeria pomeroyi (strain ATCC 700808 / DSM 15171 / DSS-3) (Silicibacter pomeroyi): aat (Q5LUP4)
- Ruegeria sp. (strain TM1040) (Silicibacter sp.): aat (Q1GGG4)
- Saccharophagus degradans (strain 2-40 / ATCC 43961 / DSM 17024): aat (Q21K28)
- Salinibacter ruber (strain DSM 13855 / M31): aat (Q2S4B9)
- Salmonella agona (strain SL483): aat (B5F138)
- Salmonella arizonae (strain ATCC BAA-731 / CDC346-86 / RSK2980): aat (A9MHZ9)
- Salmonella choleraesuis (strain SC-B67): aat (Q57R46)
- Salmonella dublin (strain CT_02021853): aat (B5FQ28)
- Salmonella enteritidis PT4 (strain P125109): aat (B5QYN6)
- Salmonella gallinarum (strain 287/91 / NCTC 13346): aat (B5R8H3)
- Salmonella heidelberg (strain SL476): aat (B4TD16)
- Salmonella newport (strain SL254): aat (B4T119)
- Salmonella paratyphi A (strain AKU_12601): aat (B5BBS0)
- Salmonella paratyphi A (strain ATCC 9150 / SARB42): aat (Q5PGJ6)
- Salmonella paratyphi B (strain ATCC BAA-1250 / SPB7): aat (A9N7Y5)
- Salmonella paratyphi C (strain RKS4594): aat (C0PXS2)
- Salmonella schwarzengrund (strain CVM19633): aat (B4TRR7)
- Salmonella typhi: aat (P67614)
- Salmonella typhimurium (strain LT2 / SGSC1412 / ATCC 700720): aat (P67613)
- Serratia proteamaculans (strain 568): aat (A8GCE0)
- Shewanella amazonensis (strain ATCC BAA-1098 / SB2B): aat (A1S7A2)
- Shewanella baltica (strain OS155 / ATCC BAA-1091): aat (A3D5E9)
- Shewanella baltica (strain OS185): aat (A6WP60)
- Shewanella baltica (strain OS195): aat (A9L4G0)
- Shewanella baltica (strain OS223): aat (B8E954)
- Shewanella denitrificans (strain OS217 / ATCC BAA-1090 / DSM 15013): aat (Q12N55)
- Shewanella frigidimarina (strain NCIMB 400): aat (Q081G8)
- Shewanella halifaxensis (strain HAW-EB4): aat (B0TQ11)
- Shewanella loihica (strain ATCC BAA-1088 / PV-4): aat (A3QD88)
- Shewanella oneidensis (strain ATCC 700550 / JCM 31522 / CIP 106686 / LMG 19005 / NCIMB 14063 / MR-1): aat (Q8EDW8)
- Shewanella pealeana (strain ATCC 700345 / ANG-SQ1): aat (A8H5L2)
- Shewanella piezotolerans (strain WP3 / JCM 13877): aat (B8CLI5)
- Shewanella putrefaciens (strain CN-32 / ATCC BAA-453): aat (A4Y7L2)
- Shewanella sediminis (strain HAW-EB3): aat (A8FUH7)
- Shewanella sp. (strain ANA-3): aat (A0KW20)
- Shewanella sp. (strain MR-4): aat (Q0HJP0)
- Shewanella sp. (strain MR-7): aat (Q0HVY6)
- Shewanella sp. (strain W3-18-1): aat (A1RIX6)
- Shewanella woodyi (strain ATCC 51908 / MS32): aat (B1KIC1)
- Shigella boydii serotype 18 (strain CDC 3083-94 / BS512): aat (B2TUJ4)
- Shigella boydii serotype 4 (strain Sb227): aat (Q323L8)
- Shigella dysenteriae serotype 1 (strain Sd197): aat (Q32E04)
- Shigella flexneri: aat (P0A8P2)
- Shigella flexneri serotype 5b (strain 8401): aat (Q0T8P1)
- Shigella sonnei (strain Ss046): aat (Q3Z3N5)
- Sinorhizobium fredii (strain NBRC 101917 / NGR234): aat (C3MAB3)
- Sinorhizobium medicae (strain WSM419) (Ensifer medicae): aat (A6U825)
- Solidesulfovibrio magneticus (strain ATCC 700980 / DSM 13731 / RS-1) (Desulfovibrio magneticus): aat (C4XT58)
- Stutzerimonas stutzeri (strain A1501) (Pseudomonas stutzeri): aat (A4VLV3)
- Sulfurimonas denitrificans (strain ATCC 33889 / DSM 1251) (Thiomicrospira denitrificans (strain ATCC 33889 / DSM 1251)): aat (Q30TE4)
- Synechococcus sp. (strain JA-2-3B'a(2-13)) (Cyanobacteria bacterium Yellowstone B-Prime): aat (Q2JMZ3)
- Synechococcus sp. (strain JA-3-3Ab) (Cyanobacteria bacterium Yellowstone A-Prime): aat (Q2JWL1)
- Synechocystis sp. (strain ATCC 27184 / PCC 6803 / Kazusa): aat (P73571)
- Syntrophobacter fumaroxidans (strain DSM 10017 / MPOB): aat (A0LE95)
- Syntrophotalea carbinolica (strain DSM 2380 / NBRC 103641 / GraBd1) (Pelobacter carbinolicus): aat (Q3A2A9)
- Syntrophus aciditrophicus (strain SB): aat (Q2LQL0)
- Teredinibacter turnerae (strain ATCC 39867 / T7901): aat (C5BIJ8)
- Thermodesulfovibrio yellowstonii (strain ATCC 51303 / DSM 11347 / YP87): aat (B5YGC5)
- Thermosynechococcus vestitus (strain NIES-2133 / IAM M-273 / BP-1): aat (Q8DKJ8)
- Thiobacillus denitrificans (strain ATCC 25259 / T1): aat (Q3SH93)
- Tolumonas auensis (strain DSM 9187 / NBRC 110442 / TA 4): aat (C4L944)
- Trichormus variabilis (strain ATCC 29413 / PCC 7937) (Anabaena variabilis): aat (Q3MCD0)
- Vibrio atlanticus (strain LGP32) (Vibrio splendidus (strain Mel32)): aat (B7VM36)
- Vibrio campbellii (strain ATCC BAA-1116): aat (A7N1L9)
- Vibrio cholerae serotype O1 (strain ATCC 39315 / El Tor Inaba N16961): aat (Q9KRA7)
- Vibrio cholerae serotype O1 (strain ATCC 39541 / Classical Ogawa 395 / O395): aat (A5F7F1)
- Vibrio cholerae serotype O1 (strain M66-2): aat (C3LN57)
- Vibrio parahaemolyticus serotype O3:K6 (strain RIMD 2210633): aat (Q87QY1)
- Vibrio vulnificus (strain CMCP6): aat (Q1RS89)
- Wolinella succinogenes (strain ATCC 29543 / DSM 1740 / CCUG 13145 / JCM 31913 / LMG 7466 / NCTC 11488 / FDC 602W) (Vibrio succinogenes): aat (Q7MAC4)
- Xanthomonas campestris pv. campestris (strain 8004): aat (Q4UUK2)
- Xanthomonas campestris pv. campestris (strain ATCC 33913 / DSM 3586 / NCPPB 528 / LMG 568 / P 25): aat (Q8P996)
- Xanthomonas campestris pv. campestris (strain B100): aat (B0RT37)
- Xanthomonas citri pv. citri (strain 306): aat (Q8PL03)
- Xanthomonas euvesicatoria pv. vesicatoria (strain 85-10) (Xanthomonas campestris pv. vesicatoria): aat (Q3BTY0)
- Xanthomonas oryzae pv. oryzae (strain KACC10331 / KXO85): aat (Q5GZR6)
- Xanthomonas oryzae pv. oryzae (strain MAFF 311018): aat (Q2P2R2)
- Xylella fastidiosa (strain 9a5c): aat (Q9PDD3)
- Xylella fastidiosa (strain M12): aat (B0U6R3)
- Xylella fastidiosa (strain M23): aat (B2I9Y3)
- Xylella fastidiosa (strain Temecula1 / ATCC 700964): aat (Q87DL5)
- Yersinia enterocolitica serotype O:8 / biotype 1B (strain NCTC 13174 / 8081): aat (A1JMD2)
- Yersinia pestis: aat (Q8ZGD2)
- Yersinia pestis (strain Pestoides F): aat (A4TN37)
- Yersinia pestis bv. Antiqua (strain Angola): aat (A9R4Y8)
- Yersinia pestis bv. Antiqua (strain Antiqua): aat (Q1CA93)
- Yersinia pestis bv. Antiqua (strain Nepal516): aat (Q1CGE3)
- Yersinia pseudotuberculosis serotype I (strain IP32953): aat (Q66CK7)
- Yersinia pseudotuberculosis serotype IB (strain PB1/+): aat (B2KA03)
- Yersinia pseudotuberculosis serotype O:1b (strain IP 31758): aat (A7FJZ0)
- Yersinia pseudotuberculosis serotype O:3 (strain YPIII): aat (B1JRF9)
- Zymomonas mobilis subsp. mobilis (strain ATCC 31821 / ZM4 / CP4): aat (Q5NP09)
